Pathway: glycine biosynthesis
Organism: Coxiella burnetii (strain CbuK_Q154) (Coxiella burnetii (strain Q154))

Class: Amino-acid biosynthesis

Sub-pathway: glycine from L-serine
Step 1 of 1: Serine hydroxymethyltransferase, gene glyA (CbuK_1492), UniProt B6J8Q9, EC 2.1.2.1
  (6R)-5,10-methylene-5,6,7,8-tetrahydrofolate + glycine + H2O = (6S)-5,6,7,8-tetrahydrofolate + L-serine [RHEA:15481]
  Cofactors: pyridoxal 5'-phosphate
  Location: Cytoplasm
  Evidence for the pathway: by sequence model
